Category: Bronchoalveolar lavage fluid
Organism: Homo sapiens
Source: Exocarta, tissue

Members (5):
1. CD63, CD86, HLA-DRA, HLA-E, ICAM1